Possible Homo sapiens genes, matched automatically to the figure's text: RAB3A, BDNF, CASP3, TFEB, BAX
Possible Mus musculus genes, matched automatically to the figure's text: Rab3a, Bdnf, Tfeb, Apk, Bax

Caption: Model of neuroprotective effects of DBS at the synapse. DBS stimulates increased BDNF release which induces structural and functional changes at the synapse by binding pre‐ and postsynaptic TrkB receptors. At the presynaptic terminal, activation of the cAMP‐PKA and MAPK pathways promotes increased presynaptic gene expression including key proteins involved in axonal growth and guidance (e.g. GAP 43) (1) and neurotransmitter vesicle release (e.g. synaptophysin, Rab3a) (2)., , , , MAPK phosphorylation of synapsin also releases neurotransmitter vesicles from cytoskeleton‐bound pools (3). TrkB‐mediated activation of PLC γ increases intracellular Ca2+ concentration leading to increased presynaptic neurotransmitter release (4). At the postsynaptic terminal, TrkB activation leads to tyrosine phosphorylation of NMDA‐type glutamate receptor (NMDAR) subunits, increasing conductance (5)., Activation of the PLC γ pathway induces a rise in intracellular Ca2+ concentration and subsequent activation of Ca2+/calmodulin‐dependent kinase II (CaMKII) and protein kinase C (PKC), which phosphorylate AMPA‐type glutamate receptors (AMPAR) subunits and increase their delivery to the postsynaptic terminal (6). Elevated Ca2+ levels may also activate transcription factor EB (TFEB), which is the major regulator of autophagy and could enhance clearance of toxic misfolded proteins (7)., TrkB‐mediated activation of cAMP response element binding protein (CREB) and Erk enhances gene transcription (8). BDNF‐TrkB signaling also enhances postsynaptic protein translation through both MAPK/Erk and PI3K/Akt pathways (9). The PI3K/Akt pathway is also involved in regulating the trafficking of proteins (e.g. PSD95) to the postsynaptic terminal (10) and inhibition of apoptosis (11).,
Paper: Deep brain stimulation: potential for neuroprotection. Chris McKinnon, et al. Ann Clin Transl Neurol. 2019 Jan;6(1):174-185. PMC6331208, F1
Pathway figure: Neuroprotective effects of DBS at the synapse
